Organism: Picosynechococcus sp. (strain ATCC 27264 / PCC 7002 / PR-6) (Agmenellum quadruplicatum)

Sub-pathway: (R)-lactate from methylglyoxal
Step 2 of 2: Hydroxyacylglutathione hydrolase, gene gloB (SYNPCC7002_A1864), UniProt B1XQ70, EC 3.1.2.6
  an S-(2-hydroxyacyl)glutathione + H2O = a 2-hydroxy carboxylate + glutathione + H(+) [RHEA:21864]
  Cofactors: Zn(2+)
  Function: Thiolesterase that catalyzes the hydrolysis of S-D-lactoyl-glutathione to form glutathione and D-lactic acid.
  Evidence for the pathway: by sequence model

Pathway: methylglyoxal degradation (secondary metabolite metabolism) in Picosynechococcus sp. (strain ATCC 27264 / PCC 7002 / PR-6) (Agmenellum quadruplicatum).
